Reaction: apo-monoglucosyl-salmochelin esterase
KEGG reaction R12476

[Equation]
Monoglucosyl-enterobactin + H2O <=> Monoglucosyl-(2,3-dihydroxybenzoylserine)3

[Compounds]
  H2O (C00001, H2O)
  Monoglucosyl-enterobactin (C22180)
  Monoglucosyl-(2,3-dihydroxybenzoylserine)3 (C22188, C36H39N3O21)

[Enzymes]
  apo-salmochelin esterase (EC 3.1.1.107)

[Cross-references]
  RHEA: 60415
